# NISHIMURA_AHG2-1_SID2-OR-ABI1-MUTATION_DN

Organism: Arabidopsis thaliana
Source: PlantGSEA

The ahg2-1 down-regulated genes whose expressions were affected by sid2 or abi1 mutation. (Table S2 PubmedID:19892832)

Genes (134):
AGP23 AGP6 ALMT1 APK4 ASPGB1 AT1G02810 AT1G05240 AT1G05250 AT1G10340 AT1G10770 AT1G19530 AT1G22480 AT1G26380 AT1G26390 AT1G26410 AT1G51270 AT1G51890 AT1G51920 AT1G53540 AT1G57590 AT1G58848 AT1G59218 AT1G65500 AT1G80170 AT2G03200
AT2G17740 AT2G33830 AT2G36690 AT2G37870 AT2G39400 AT2G41190 AT2G43620 AT2G44370 AT2G45750 AT2G47050 AT3G01270 AT3G02480 AT3G07820 AT3G07850 AT3G13672 AT3G13760 AT3G13840 AT3G14040 AT3G14280 AT3G18250 AT3G22060 AT3G24460 AT3G25790 AT3G26460 AT3G28750
AT3G28830 AT3G46280 AT3G49160 AT3G59845 AT3G62280 AT4G01700 AT4G07820 AT4G09420 AT4G12490 AT4G12500 AT4G13800 AT4G15680 AT4G20230 AT4G22470 AT4G30170 AT4G30670 AT4G33720 AT5G04120 AT5G07410 AT5G14090 AT5G39580 AT5G45310 AT5G45880 AT5G46890 AT5G46900
AT5G47000 ATL8 ATPMEPCRD BAS BGLU17 BXL2 CRK14 CYP706A7 CYP71B22 CYP82C2 CYP96A15 DAA1 DGR1 DSEL EARLI1 EGY3 ENODL1 FBA5 Fes1B FLA12 FRK1 GH9B5 GSTF14 HAI1 HRS1
IOS1 IRX3 LAC12 LEA4-5 LEA7 MES1 MES18 MLO12 MRN1 NEET PER64 PGA4 PMT6 PORA PP2-A13 PPME1 PRX52 PSK2 PTR3 RAB18 RALFL8 RALFL9 RHS13 SAG29 SBT4.12
sks13 SNRK2.9 TSPO VGD1 VGDH1 WCRKC1 XTH33 XTR6 ZF1

Collection: Literature
